Organism: Lactobacillus delbrueckii subsp. bulgaricus (strain ATCC BAA-365 / Lb-18)

Member: Probable tRNA sulfurtransferase, gene thiI (LBUL_0657), UniProt Q04B89, EC 2.8.1.4
  [ThiI sulfur-carrier protein]-S-sulfanyl-L-cysteine + a uridine in tRNA + 2 reduced [2Fe-2S]-[ferredoxin] + ATP + H(+) = [ThiI sulfur-carrier protein]-L-cysteine + a 4-thiouridine in tRNA + 2 oxidized [2Fe-2S]-[ferredoxin] + AMP + diphosphate [RHEA:24176]
  [ThiS sulfur-carrier protein]-C-terminal Gly-Gly-AMP + S-sulfanyl-L-cysteinyl-[cysteine desulfurase] + AH2 = [ThiS sulfur-carrier protein]-C-terminal-Gly-aminoethanethioate + L-cysteinyl-[cysteine desulfurase] + A + AMP + 2 H(+) [RHEA:43340]
  Location: Cytoplasm
  Evidence for the pathway: by sequence model

Pathway: thiamine diphosphate biosynthesis (cofactor biosynthesis) in Lactobacillus delbrueckii subsp. bulgaricus (strain ATCC BAA-365 / Lb-18).
